Ortholog: octopamine receptor alpha
KEGG ortholog K22814
Symbol: Octalpha

Functional classification:
- KEGG Orthology (KO) > Brite Hierarchies > Protein families: signaling and cellular processes > G protein-coupled receptors
- G protein-coupled receptors > Rhodopsin family > Biogenic amine > Octopamine and tryamine

Genes in model organisms:
- Drosophila melanogaster (fruit fly): Octalpha2R

References:
- Qi YX et al. A new Drosophila octopamine receptor responds to serotonin. Insect Biochem Mol Biol 90:61-70 (2017) doi:10.1016/j.ibmb.2017.09.010
